putrescine N-methyltransferase
Rhea reaction RHEA:15037

Enzyme classification: EC 2.1.1.53, putrescine N-methyltransferase
Equation: putrescine + S-adenosyl-L-methionine = N-methylputrescine + S-adenosyl-L-homocysteine + H(+)
Left side:
- putrescine [1,4-butanediammonium]: CHEBI:326268; formula C4H14N2, charge 2; SMILES [NH3+]CCCC[NH3+]
- S-adenosyl-L-methionine [S-adenosyl-L-methionine zwitterion]: CHEBI:59789; formula C15H23N6O5S, charge 1; SMILES C[S+](CC[C@H]([NH3+])C(=O)[O-])C[C@H]1O[C@@H](n2cnc3c(N)ncnc32)[C@H](O)[C@@H]1O
Right side:
- N-methylputrescine [N-methylputrescinium(2+)]: CHEBI:58039; formula C5H16N2, charge 2; SMILES C[NH2+]CCCC[NH3+]
- S-adenosyl-L-homocysteine [S-adenosyl-L-homocysteine zwitterion]: CHEBI:57856; formula C14H20N6O5S, charge 0; SMILES Nc1ncnc2c1ncn2[C@@H]1O[C@H](CSCC[C@H]([NH3+])C(=O)[O-])[C@@H](O)[C@H]1O
- H(+) [hydron]: CHEBI:15378; formula H, charge 1; SMILES [H+]
Reaction SMILES (left to right): [NH3+]CCCC[NH3+].C[S+](CC[C@H]([NH3+])C(=O)[O-])C[C@H]1O[C@@H](N2C=NC3=C2N=CN=C3N)[C@H](O)[C@@H]1O>>C[NH2+]CCCC[NH3+].NC1=NC=NC2=C1N=CN2[C@@H]1O[C@H](CSCC[C@H]([NH3+])C(=O)[O-])[C@@H](O)[C@H]1O.[H+]
Status: approved, chemically balanced.
Gene Ontology function: GO:0030750 putrescine N-methyltransferase activity
Cross-references: MetaCyc PUTRESCINE-N-METHYLTRANSFERASE-RXN; KEGG R01153

Enzymes curated in Swiss-Prot (12 proteins, 5 organisms):
- Datura stramonium (Jimsonweed) (Common thornapple): PMT, Putrescine N-methyltransferase (Q70EW6; physiological direction left-to-right; experimental; PMID:17221359)
- Nicotiana tabacum (Common tobacco): PMT1, Putrescine N-methyltransferase 1 (Q42963; experimental; PMID:8038607, PMID:9620262); PMT4, Putrescine N-methyltransferase 4 (Q9SEH4; by sequence model); PMT3, Putrescine N-methyltransferase 3 (Q9SEH5; by sequence model); PMT2, Putrescine N-methyltransferase 2 (Q9SEH7; by sequence model)
- Anisodus acutangulus: PMT1, Putrescine N-methyltransferase 1 (B4YSH2; physiological direction left-to-right; by sequence model); PMT2, Putrescine N-methyltransferase 2 (B4YSH3; physiological direction left-to-right; by sequence model)
- Atropa belladonna (Belladonna) (Deadly nightshade): PMT1, Putrescine N-methyltransferase 1 (Q9S7W8; physiological direction left-to-right; by sequence model); PMT2, Putrescine N-methyltransferase 2 (Q9XJ42; physiological direction left-to-right; by sequence model)
- Nicotiana attenuata (Coyote tobacco): PMT3, Putrescine N-methyltransferase 3 (A0A314LG79; by sequence model); PMT2, Putrescine N-methyltransferase 2 (Q93XQ4; by sequence model); PMT1, Putrescine N-methyltransferase 1 (Q93XQ5; by sequence model)

Literature: PMID:10353217, PMID:19651420
